Reaction catalysed:
- Hydrolysis of terminal non-reducing N-acetyl-D-glucosamine residues in N-acetyl-alpha-D-glucosaminides

Swiss-Prot proteins (2 in 2 organisms):
- Arabidopsis thaliana (Mouse-ear cress): NAGLU (Q9FNA3)
- Homo sapiens (Human): NAGLU (P54802)

This is EC 3.2.1.50, alpha-N-acetylglucosaminidase.
Other names: N-acetyl-alpha-glucosaminidase; NAG
Class: Hydrolases (EC 3.-.-.-) > Glycosylases (EC 3.2.-.-) > Glycosidases, i.e. enzymes hydrolyzing O- and S-glycosyl compounds (EC 3.2.1.-)
Comments:
- Hydrolyzes UDP-N-acetylglucosamine.
